GTF2H2 (general transcription factor IIH, polypeptide 2, 44kDa)
Signalling relations curated in SPIKE. Organism: Homo sapiens.

Member of: SSL2-TFIIH (complex); TFIIH (complex)
Interacts with: ERCC8 (IP) [PMID 7664335]; ERCC2 (IP) [PMID 16189514]; ERCC3 (IP) [PMID 16189514]